Pathway figure: Gene map and enzymatic pathway leading to rhamnose-glucose polysaccharide (RGP) synthesis
Paper: RgpF Is Required for Maintenance of Stress Tolerance and Virulence in Streptococcus mutans. C. J. Kovacs, et al. J Bacteriol. 2017 Dec 15;199(24):e00497-17. PMC5686612, F1

Caption: Gene map and enzymatic pathway leading to rhamnose-glucose polysaccharide (RGP) synthesis. (A) The gene loci responsible for synthesis of RGP are displayed. The overall fitness cost for losing each individual gene is color-coded and based on a combined score from growth phenotypes under various conditions compared to the wild-type parent strain, UA159, as described by Quivey et al. (). Briefly, a score of “0” indicated no viable organisms recovered (thus, presumably an essential gene); “1” was equivalent to <25% growth compared to the WT; “2” indicates between 25% and 75% growth compared to WT; and “3” indicates >75% growth compared to that of the WT. (B) A depiction of the enzymatic pathway for RGP formation. The initiation of RGP synthesis relies on the transfer of N-acetylglucosamine (GlcNAc) onto a membrane-linked undecaprenol lipid carrier, facilitated by RgpG. RgpA, RgpB, and RgpF are rhamnosyltransferases that likely function in a stepwise fashion, each respectively adding the first three l-rhamnose units onto the lipid-linked GlcNAc, with further elongation of the polyrhamnose backbone carried out by alternating activities of RgpB and RgpF (). Side chains are formed by glucose linkages, carried out by the glucosyltransferase enzymes RgpE, RgpH, and RgpI (, ). The mature structure is then transferred to the extracellular space by the ABC transporter, made up of RgpC/RgpD ().
